The betalain biosynthetic pathway starting from tyrosine
Cytosolic and Nuclear Co-localization of Betalain Biosynthetic Enzymes in Tobacco Suggests that Betalains Are Synthesized in the Cytoplasm and/or Nucleus of Betalainic Plant Cells. Ning Chen, et al. Front Plant Sci. 2017;8:831. PMC5435750, F1

The betalain biosynthetic pathway starting from tyrosine. Two enzymes, CYP76AD1 and DODA1 mediate all three major reactions for formation of betalain backbone. Solid lines, reactions approved by experiments at biochemical and molecular levels. Dashed lines, reactions proposed in the literatures. Spon., spontaneous reactions.
